ARHGEF10 (Rho guanine nucleotide exchange factor (GEF) 10)
Signalling relations curated in SPIKE. Organism: Homo sapiens.

- Member of: ARHGEFs (family)